iLB1027_lipid: Amino acid metabolism: Glycine, Serine and Threonine metabolism
Organism: Phaeodactylum tricornutum CCAP 1055/1
23 reactions and 30 genes.

reaction | equation | compartment | EC | gene rule | PMID
Aspartate-semialdehyde dehydrogenase | 4-Phospho-L-aspartate + H+ + Nicotinamide adenine dinucleotide phosphate - reduced => L-Aspartate 4-semialdehyde + Nicotinamide adenine dinucleotide phosphate + Phosphate | chloroplast | 1.2.1.11 | PHATRDRAFT_10757 | -
Glycine hydroxymethyltransferase, reversible | L-Serine + 5,6,7,8-Tetrahydrofolate <=> Glycine + H2O + 5,10-Methylenetetrahydrofolate | cytosol | 2.1.2.1 | PHATRDRAFT_8717 or PHATRDRAFT_18665 | -
Threonine aldolase | L-Threonine <=> Acetaldehyde + Glycine | cytosol | 4.1.2.5, 4.1.2.48 | PHATRDRAFT_50097 | -
L-serine deaminase | L-Serine => Ammonium + Pyruvate | cytosol | 4.3.1.15, 4.3.1.19, 4.3.1.17 | PHATRDRAFT_draft877 or PHATRDRAFT_13987 | -
3 phosphoglycerate oxidoreducatase; NAD dependent | 3-Phospho-D-glycerate + Nicotinamide adenine dinucleotide <=> 3-Phosphohydroxypyruvate + H+ + Nicotinamide adenine dinucleotide - reduced | mitochondria | - | PHATRDRAFT_45592 or PHATRDRAFT_27166 | -
Phosphoserine aminotransferase | 3-Phosphohydroxypyruvate + L-Glutamate <=> 2-Oxoglutarate + O-Phospho-L-serine | mitochondria | 2.6.1.52 | PSAT | -
Phosphoserine phosphatase | H2O + O-Phospho-L-serine => Phosphate + L-Serine | mitochondria | 3.1.3.3 | PSP | -
L-serine deaminase | L-Serine <=> Ammonium + Pyruvate | mitochondria | - | TDH or PHATRDRAFT_19518 | -
Glycine hydroxymethyltransferase  reversible  mitochondrial | L-Serine + 5,6,7,8-Tetrahydrofolate <=> Glycine + H2O + 5,10-Methylenetetrahydrofolate | mitochondria | 2.1.2.1 | SHMT2 | -
Threonine aldolase | Acetaldehyde + Glycine <=> L-Threonine | mitochondria | 4.1.2.48, 4.1.2.5 | PHATRDRAFT_49372 | -
Glycine cleavage system  mitochondrial | Glycine + Nicotinamide adenine dinucleotide + 5,6,7,8-Tetrahydrofolate <=> CO2 + 5,10-Methylenetetrahydrofolate + Nicotinamide adenine dinucleotide - reduced + Ammonium | mitochondria | 1.4.4.2, 1.8.1.4, 2.1.2.10 | PHATRDRAFT_draft521 and GDCP and DLDH and GDCH | -
Aspartate kinase | L-Aspartate + ATP => 4-Phospho-L-aspartate + ADP | cytosol | 2.7.2.4 | PHATRDRAFT_22113 | -
Homoserine dehydrogenase | L-Aspartate 4-semialdehyde + H+ + Nicotinamide adenine dinucleotide - reduced <=> L-Homoserine + Nicotinamide adenine dinucleotide | mitochondria | 1.1.1.3 | PHATRDRAFT_48694 | -
Homoserine kinase | ATP + L-Homoserine => ADP + H+ + O-Phospho-L-homoserine | chloroplast | 2.7.1.39 | PHATRDRAFT_46461 | -
Threonine synthase | H2O + O-Phospho-L-homoserine => Phosphate + L-Threonine | chloroplast | 4.2.3.1 | PHATRDRAFT_35594 | -
Threonine synthase | H2O + O-Phospho-L-homoserine => Phosphate + L-Threonine | cytosol | 4.2.3.1 | PHATRDRAFT_49056 | -
L-threonine deaminase | L-Threonine => 2-Oxobutanoate + Ammonium | cytosol | 4.3.1.19 | TDH | -
Glycine transaminase | L-Glutamate + Glyoxylate => 2-Oxoglutarate + Glycine | mitochondria | 2.6.1.4, 2.6.1.44 | Phatr3_EG02361 | -
Choline dehydrogenase | Choline + Nicotinamide adenine dinucleotide => Betaine aldehyde + H+ + Nicotinamide adenine dinucleotide - reduced | cytosol | 1.1.1.1 | PHATRDRAFT_1341 or PHATRDRAFT_43604 | -
Betaine-aldehyde dehydrogenase | Betaine aldehyde + H2O + Nicotinamide adenine dinucleotide => Glycine betaine + 2 H+ + Nicotinamide adenine dinucleotide - reduced | cytosol | 1.2.1.8 | SSDH | -
Betaine-homocysteine S-methyltransferase | Glycine betaine + L-Homocysteine => N,N-Dimethylglycine + L-Methionine | cytosol | 2.1.1.5 | PHATRDRAFT_48307 or PHATRDRAFT_39914 | -
Dimethylglycine dehydrogenase, mitochondrial | N,N-Dimethylglycine + Flavin adenine dinucleotide oxidized + H2O <=> Flavin adenine dinucleotide reduced + Formaldehyde + Sarcosine | mitochondria | - | GDCT_1 | -
Sarcosine dehydrogenase (m) | Flavin adenine dinucleotide oxidized + Sarcosine + 5,6,7,8-Tetrahydrofolate => Flavin adenine dinucleotide reduced + Glycine + 5,10-Methylenetetrahydrofolate | mitochondria | - | GDCT_1 | -

Genes: TDH, PHATRDRAFT_19518, PHATRDRAFT_49372, SHMT2, PHATRDRAFT_10757, PHATRDRAFT_8717, PHATRDRAFT_18665, PSP, PHATRDRAFT_draft877, PHATRDRAFT_13987, SSDH, PHATRDRAFT_45592, PHATRDRAFT_27166, PSAT, PHATRDRAFT_50097, PHATRDRAFT_22113, PHATRDRAFT_48694, PHATRDRAFT_46461, PHATRDRAFT_49056, PHATRDRAFT_35594, Phatr3_EG02361, PHATRDRAFT_draft521, GDCP, DLDH, GDCH, PHATRDRAFT_1341, PHATRDRAFT_43604, GDCT_1, PHATRDRAFT_48307, PHATRDRAFT_39914